Signalling family: 12oxoLTB4 signalling
Organism: Homo sapiens
Source: CellChatDB v2

Ligand -> receptor pairs (+ joins subunits):
1. 12oxoLTB4 (made or released through PTGR1) -> LTB4R (non-protein signaling; PMID 33037399)

Ligand-side genes: PTGR1 (Prostaglandin reductase 1)
Receptor genes: LTB4R (Leukotriene B4 receptor 1)